Ortholog: serum/glucocorticoid-regulated kinase 3
KEGG ortholog K13304
Symbol: SGK3
EC: 2.7.11.1

## Pathways
FoxO signaling pathway (map04068)
PI3K-Akt signaling pathway (map04151)

## Functional classification
KEGG Orthology (KO) > Brite Hierarchies > Protein families: metabolism > Protein kinases
Enzymes > 2. Transferases > 2.7  Transferring phosphorus-containing groups > 2.7.11  Protein-serine/threonine kinases > 2.7.11.1  non-specific serine/threonine protein kinase
Protein kinases > Serine/threonine kinases: AGC group > SGK family [OT]

## Genes in model organisms
Homo sapiens (human): C8orf44-SGK3, SGK3
Mus musculus (house mouse): Sgk3
Rattus norvegicus (rat): Sgk3
Danio rerio (zebrafish): sgk3

## References
Friedrich B et al. The serine/threonine kinases SGK2 and SGK3 are potent stimulators of the epithelial Na+ channel alpha,beta,gamma-ENaC. Pflugers Arch 445:693-6 (2003) PMID:12632189
